Malonyl-CoA biosynthesis in Coxiella burnetii (strain RSA 331 / Henzerling II)

Class: Lipid metabolism

Sub-pathway: malonyl-CoA from acetyl-CoA
Step 1 of 1: Acetyl-coenzyme A carboxylase carboxyl transferase subunit alpha, gene accA (COXBURSA331_A1693), UniProt A9N949, EC 2.1.3.15
  N(6)-carboxybiotinyl-L-lysyl-[protein] + acetyl-CoA = N(6)-biotinyl-L-lysyl-[protein] + malonyl-CoA [RHEA:54728]
  Location: Cytoplasm
  Evidence for the pathway: by sequence model
Step 1 of 1: Acetyl-coenzyme A carboxylase carboxyl transferase subunit beta, gene accD (COXBURSA331_A1054), UniProt A9ND23, EC 2.1.3.15
  N(6)-carboxybiotinyl-L-lysyl-[protein] + acetyl-CoA = N(6)-biotinyl-L-lysyl-[protein] + malonyl-CoA [RHEA:54728]
  Cofactors: Zn(2+)
  Location: Cytoplasm
  Evidence for the pathway: by sequence model
